Organism: Homo sapiens
Modification: phosphorylation

Substrates and sites (the sources may list a subunit or partner of the modifying enzyme):
- [this protein]: Tyr1230 [SIGNOR; PMID 12881528]; Tyr1231 [SIGNOR; PMID 12881528]; Tyr1265 [SIGNOR; PMID 12881528]
- GLO1: Tyr136 [SIGNOR; PMID 34838714]
- RPS6KA3: Tyr707 [SIGNOR; PMID 12601080]
- SHC1: Tyr239 [KEA; PMID 10482988, 10891441, 11075717, 11687594, 15592455, 9121430, 9388490, 9685404, 9710204, 9927207]; Tyr240 [KEA; PMID 10482988, 11075717, 15592455, 9096689, 9121430, 9388490, 9685404, 9710204, 9927207]; Tyr349 [HPRD, KEA, Li2012, PhosphoSite, SIGNOR, phosphoELM; PMID 10482988, 10891441, 11075717, 11687594, 15592455, 9121430, 9388490, 9685404, 9710204, 9927207]; Tyr350 [HPRD, KEA, PhosphoSite, SIGNOR, phosphoELM; PMID 10482988, 11075717, 15592455, 9096689, 9121430, 9388490, 9685404, 9710204, 9927207]; Tyr427 [KEA, Li2012, SIGNOR, phosphoELM; PMID 10482988, 10764799, 10816433, 10896916, 10921922, 11075717, 12237775, 12522270, 15592455, 8610109, 8702728, 9121430, 9446569, 9685404, 9710204, 9741627, 9927207]; Tyr428 [HPRD, PhosphoSite, phosphoELM]

Enzyme: FLT4
Protein name: Vascular endothelial growth factor receptor 3